D-glucuronosyl-(4E)-4-methyl-6-(3-methyl-1,4-dioxonaphthalen-2-yl)hex-4-enoate (cpd33704) in ModelSEED biochemistry

formula C18H17O4, charge -1, mass 297.33; SMILES CC1=C(C/C=C(\C)CCC(=O)[O-])C(=O)c2ccccc2C1=O; InChIKey BCNIZSHMXASUGF-YRNVUSSQSA-M

MetaCyc CPD-21315

Formed in:
- omega-carboxyphylloquinone => D-glucuronosyl-(4E)-4-methyl-6-(3-methyl-1,4-dioxonaphthalen-2-yl)hex-4-enoate (rxn43354)
- omega-carboxymenaquinone-4 => D-glucuronosyl-(4E)-4-methyl-6-(3-methyl-1,4-dioxonaphthalen-2-yl)hex-4-enoate (rxn45788)
Consumed in:
- D-glucuronosyl-(4E)-4-methyl-6-(3-methyl-1,4-dioxonaphthalen-2-yl)hex-4-enoate => 2-methyl-4-(3-methyl-1,4-dioxonaphthalen-2-yl)butanoate (rxn44485)
- UDPglucuronate + D-glucuronosyl-(4E)-4-methyl-6-(3-methyl-1,4-dioxonaphthalen-2-yl)hex-4-enoate <=> UDP + CPD-21318 (rxn46102)